Progesterone
Tetraodon, Comparative Toxicogenomics Database, MeSH D011374

Interactions in context:
- Progesterone binds to and results in increased activity of NR1I2 protein (PMID 21291553)
